MNXR97729: Dolichyl-phosphate-mannose-glycolipid alpha-mannosyltransferase (doldpglcnacglcnacman(manman)manmanman)

Reaction: PP-Dol(-a1)GlcNAc(4-b1)GlcNAc(4-b1)Man[(6-a1)Man(3-a1)Man](3-a1)Man(2-a1)Man(2-a1)Man (MNXM148448) + Dolichol phosphate (MNXM51499) = PP-Dol(-a1)GlcNAc(4-b1)GlcNAc(4-b1)Man[(6-a1)Man](3-a1)Man(2-a1)Man(2-a1)Man (MNXM148456) + Dolichyl phosphate D mannose (MNXM733603)
Not balanced or not checked.
Compounds:
- PP-Dol(-a1)GlcNAc(4-b1)GlcNAc(4-b1)Man[(6-a1)Man(3-a1)Man](3-a1)Man(2-a1)Man(2-a1)Man (MNXM148448; biggM:doldpglcnacglcnacman_manman_manmanman)
- Dolichol phosphate (MNXM51499; hmdb:HMDB0006353), C15H29O4P, charge 0, SMILES CC(C)=CCC/C(C)=C/CCC(C)CCOP(=O)(O)O
- PP-Dol(-a1)GlcNAc(4-b1)GlcNAc(4-b1)Man[(6-a1)Man](3-a1)Man(2-a1)Man(2-a1)Man (MNXM148456; biggM:doldpglcnacglcnacman_man_manmanman)
- Dolichyl phosphate D mannose (MNXM733603; biggM:dolmanp)

The same reaction in each source database:
- BiGG DOLPMT1 (Dolichyl-phosphate-mannose-glycolipid alpha-mannosyltransferase (doldpglcnacglcnacman(manman)manmanman)): H+ + Dolichol phosphate C15H27O4P + PP-Dol(-a1)GlcNAc(4-b1)GlcNAc(4-b1)Man[(6-a1)Man(3-a1)Man](3-a1)Man(2-a1)Man(2-a1)Man = PP-Dol(-a1)GlcNAc(4-b1)GlcNAc(4-b1)Man[(6-a1)Man](3-a1)Man(2-a1)Man(2-a1)Man + Dolichyl phosphate D mannose C21H38O9P
